Asperlin (USAN)
KEGG drug D02999

Properties
* Formula: C10H12O5
* Exact mass: 212.0685
* Mol weight: 212.20
* Source: Aspergillus nidulans

Efficacy
* Antibacterial, Antineoplastic

Class
* Antineoplastic
* DG01677  Alkylating agent
* DG01725  Epoxide

Classification
* Drug groups > Antineoplastic > DG01677  Alkylating agent > DG01725  Epoxide

Cross-references
* CAS: 30387-51-0
* PubChem: 17397155
* LigandBox: D02999
* NIKKAJI: J679.802K
